Ligand: Nell2
Organism: Mus musculus
Protein name: Protein kinase C-binding protein NELL2

Receptors in cell-cell communication lists:
1. Robo3 (Roundabout homolog 3): listed by ConnectomeDB2025, LIANA mouse consensus, OmniPath ligrecextra; inferred from the human pair; PMID 26586761, 32198364
2. NONE: listed by Yuzwa 2016